Data on one enzyme class from the literature (BRENDA) (part 2 of 2)
Reaction: UDP-alpha-D-glucose + glycogenin = UDP + alpha-D-glucosylglycogenin

Bazan, S.; Issoglio, F.M.; Carrizo, M.E.; Curtino, J.A. The intramolecular autoglucosylation of monomeric glycogenin (2008), Biochem. Biophys. Res. Commun., 371, 328-332.
Organisms: Oryctolagus cuniculus
Natural substrates and products: UDP-glucose + glycogenin -> UDP + glucosylated glycogenin (essential for the formation of glycogen granules, binds a chain of 5-13 glucose molecules at a specific tyrosine residue by autoglycosylation, catalyzes two chemically different autoglucosylation reactions, the glucosylation of a tyrosine hydroxyl group and the formation of alpha-1,4 glucosidic linkages by subsequent glucosylations)
Substrates and products: UDP-glucose + glycogenin -> UDP + glucosylated glycogenin; UDP-xylose + glycogenin -> UDP + xylosylated glycogenin
Source tissue: muscle
Post-translational modification: glycoprotein (autoglycosylation)
Subunits: dimer (2 * 34000, non-glycosylated truncated protein, 0.02 mM enzyme solution); dimer (2 * 38000, native enzyme); monomer (1 * 34000, non-glycosylated truncated protein, 0.0005 mM enzyme solution); monomer (1 * 38000, native enzyme, 50-70% of the activity of the dimer)
Molecular weight: 34000 Da (non-glycosylated truncated protein, gel filtration of a 0.0005 mM solution); 38000 Da (1 * 38000, native enzyme, 50-70% of the activity of the dimer); 38000 Da (2 * 38000, native enzyme); 59000 Da (non-glycosylated truncated protein, gel filtration of a 0.02 mM solution)
Cloning: preparation of a truncated already glucosylated His-tag fusion protein in Escherichia coli ER2566, expression of the truncated non-glucosylated His-tag fusion protein in Escherichia coli CGSC 4997
Purification: recombinant proteins

Romero, J.; Issoglio, F.; Carrizo, M.; Curtino, J. Evidence for glycogenin autoglucosylation cessation by inaccessibility of the acquired maltosaccharide (2008), Biochem. Biophys. Res. Commun., 374, 704-708.
Organisms: Oryctolagus cuniculus
Substrates and products: UDP-glucose + glycogenin -> UDP + glucosylated glycogenin (autoglucosylation)
Metals and ions: Mn2+ (required)
Source tissue: muscle
Molecular weight: 38000 Da (SDS-PAGE); 47000 Da (a glycogenin species of average molecular weight 47000 Da is isolated from proteoglycogen isoamylolyzed for 4.5 h, SDS-PAGE)
Cloning: expressed in Escherichia coli strain Rosetta (DE3)
Purification: Ni-Sepharose column chromatography and Q Sepharose column chromatography

Douillard-Guilloux, G.; Raben, N.; Takikita, S.; Batista, L.; Caillaud, C.; Richard, E. Modulation of glycogen synthesis by RNA interference: Towards a new therapeutic approach for glycogenosis type II (2008), Hum. Mol. Genet., 17, 3876-3886.
Organisms: Homo sapiens
Natural substrates and products: UDP-glucose + glycogenin -> UDP + glucosylated glycogenin
Function: physiological function (glycogenin is a self-glycosylating protein primer that initiates glycogen granule formation)
Cloning: expressed in C2C12 cells

Nilsson, J.; Halim, A.; Moslemi, A.R.; Pedersen, A.; Nilsson, J.; Larson, G.; Oldfors, A. Molecular pathogenesis of a new glycogenosis caused by a glycogenin-1 mutation (2012), Biochim. Biophys. Acta, 1822, 493-499.
Organisms: Homo sapiens
Natural substrates and products: UDP-alpha-D-glucose + glycogenin -> UDP + alpha-D-glucosylglycogenin (autoglucosylation by glycogenin-1)
Substrates and products: glycogenin-1 catalyzes both the glucose-O-tyrosine linkage and the alpha1,4 glucosidic bonds linking the glucose molecules in the oligosaccharide
Metals and ions: Mn2+ (required)
Function: malfunction (glycogen depletion in skeletal muscle is a result of a non-functional glycogenin-1 due to a Thr83Met substitution in glycogenin-1); aggregation might be an explanation for the incomplete autoglucosylation of wild-type glycogenin-1; physiological function (glycogenin-1 initiates the glycogen synthesis in skeletal muscle by the autocatalytic formation of a short oligosaccharide at tyrosine 195)
Source tissue: skeletal muscle
Post-translational modification: glycoprotein (in vitro autoglucosylation of wild-type and mutant enzymes)
Variants: non-glucosylated glycogenin-1 constructs, with various amino acid substitutions in position 83 and 195, are expressed in a cell-free expression system and autoglucosylated in vitro; T83A (site-directed mutagenesis, the mutant shows no incorporation of glucose, no autoglycosylation); T83C (site-directed mutagenesis, the mutant shows no incorporation of glucose, no autoglycosylation); T83F (site-directed mutagenesis, the mutant shows no incorporation of glucose, no autoglycosylation); T83M (naturally occuring mutation, glycogenin-1 with the Thr83Met substitution is unable to form the glucose-O-tyrosine linkage at tyrosine 195 unless co-expressed with the catalytically active Tyr195Phe glycogenin-1. The mutant shows no incorporation of glucose, no autoglycosylation); T83S (site-directed mutagenesis, the mutant is catalytically active); T83V (site-directed mutagenesis, the mutant shows no incorporation of glucose, no autoglycosylation); T83Y (site-directed mutagenesis, the mutant shows no incorporation of glucose, no autoglycosylation); Y195F (site-directed mutagenesis, glycogenin-1 with the Thr83Met substitution is unable to form the glucose-O-tyrosine linkage at tyrosine 195 unless co-expressed with the catalytically active Tyr195Phe glycogenin-1)
Molecular weight: 40000 Da (recombinant His-tagged unglucosylated glycogenin-1, gel filtration); 41000 Da (recombinant His-tagged autoglucosylated glycogenin-1, gel filtration)
pH optimum: 7.5 (assay at)
Temperature optimum: 30 °C (assay at)
Cloning: cell-free expression of His-tagged wild-type and mutant enzymes
Purification: recombinant His-tagged wild-type and mutant enzymes from cell-free expression by nickel affinity chromatography

Carrizo, M.; Romero, J.; Issoglio, F.; Curtino, J. Structural and biochemical insight into glycogenin inactivation by the glycogenosis-causing T82M mutation (2012), FEBS Lett., 586, 254-257.
Organisms: Oryctolagus cuniculus
Natural substrates and products: UDP-alpha-D-glucose + glycogenin -> UDP + alpha-D-glucosylglycogenin (autoglucosylation by glycogenin-1)
Metals and ions: Mn2+ (required)
Function: malfunction (the glycogenin-1 mutation T82M causes glycogenosis. Substitution of Thr82 for serine but not for valine restores the maximum extent of autoglucosylation as well as transglucosylation and UDP-glucose hydrolysis rate, structure analysis, overview); physiological function (Asp162 is the residue involved in the activation step of the glucose transfer reaction mechanism)
Variants: T82M (inactive mutant, the mutation is equivalent to T83M according to previous authors amino acid numbering, it causes glycogenosis showing the loss of Thr82 hydrogen bond to Asp162, the residue involved in the activation step of the glucose transfer reaction mechanism. Autoglucosylation, maltoside transglucosylation and UDP-glucose hydrolyzing activities are abolished); T83S (site-directed mutagenesis, the mutant is catalytically active); T83V (site-directed mutagenesis, inactive mutant)
pH optimum: 7 (assay at)
Temperature optimum: 30 °C (assay at)
Crystal structure: purified recombinant glycogenin-1 truncation mutant DELTA-270, hanging drop vapor diffusion method, the protein in 12% w/v, PEG monomethyl ester 5000, 0.1 M MES, pH 6.5, and 0.2 M ammonium sulfate, is mixed with 1 M ammonium sulfate and 0.1 M sodium phosphate, pH 6.7, 4°C, crystals are soaked in mother liquor containing 1 mM MnSO4 and 1 mM UDP or UDP-glucose, X-ray diffraction structure determination and analysis
Cloning: expression of wild-type gycogenin-1, its truncated mutant DELTA-270, and of glycogenin-1 point mutants in Escherichia coli strain CGSC 4997
Purification: recombinant wild-type gycogenin-1, its truncated mutant DELTA-270, and of glycogenin-1 point mutants from Escherichia coli strain CGSC 4997

Chaikuad, A.; Froese, D.; Berridge, G.; Von Delft, F.; Oppermann, U.; Yue, W. Conformational plasticity of glycogenin and its maltosaccharide substrate during glycogen biogenesis (2011), Proc. Natl. Acad. Sci. USA, 108, 21028-21033.
Organisms: Homo sapiens
Reaction and mechanism: UDP-alpha-D-glucose + glycogenin = UDP + alpha-D-glucosylglycogenin (conformational plasticity of glycogenin and coexistence of two modes of glucosylation as integral to its catalytic mechanism, possible SNi-like mechanism for glucosyl-transfer, overview)
Natural substrates and products: UDP-alpha-D-glucose + glycogenin -> UDP + alpha-D-glucosylglycogenin (autoglucosylation by glycogenin-1)
Substrates and products: human glycogenin during its reaction cycle shows a dynamic conformational switch between ground and active states mediated by the sugar donor UDP-glucose. This switch includes the ordering of a polypeptide stretch containing Tyr195, and major movement of an approximately 30-residue lid segment covering the active site. The rearranged lid guides the nascent maltosaccharide chain into the active site in either an intra- or intersubunit mode dependent upon chain length and steric factors and positions the donor and acceptor sugar groups for catalysis. Mapping of donor and acceptor subsites in hGYG1, overview
Metals and ions: Mn2+ (required)
Function: malfunction (the Thr83Met mutation, which causes glycogen storage disease XV, is conformationally locked in the ground state and catalytically inactive); hGYG1 ccurs in two distinct states, the ground state and the active state, the two states are interchangeable during catalysis and involve conformational rearrangements in three regions that influence active site accessibility, overview; physiological function (glycogenin initiates the synthesis of a maltosaccharide chain covalently attached to itself on Tyr195 via a stepwise glucosylation reaction, priming glycogen synthesis)
Variants: T83M (the Thr83Met mutant is structurally ablated in forming the active state, molecular basis, the mutation is linked with glycogen storage disease XV, GSD type XV. hGYG1T83M is not endogenously glucosylated)
Subunits: hGYG1 ccurs in two distinct states, the ground state and the active state, the two states are interchangeable during catalysis and involve conformational rearrangements in three regions that influence active site accessibility, overview
Crystal structure: purified recombinant hGYG1 in complex with Mn2+ and UDP-alpha-glucose, 10 mg/ml hGYG1 with various ligands by sitting drop vapor diffusion at 20°C, X-ray diffraction structure determination and analysis at 2.6 A, molecular replacement
Cloning: expression of His-tagged wild-type and mutant enzymes in Escherichia coli strain BL21(DE3)
Purification: recombinant His-tagged wild-type and mutant enzymes from Escherichia coli strain BL21(DE3) by nickel affinity chrmatography

Nilsson, J.; Halim, A.; Larsson, E.; Moslemi, A.R.; Oldfors, A.; Larson, G.; Nilsson, J. LC-MS/MS characterization of combined glycogenin-1 and glycogenin-2 enzymatic activities reveals their self-glucosylation preferences (2014), Biochim. Biophys. Acta, 1844, 398-405.
Organisms: Homo sapiens
Natural substrates and products: UDP-alpha-D-glucose + glycogenin-1 -> UDP + alpha-D-glucosylglycogenin-1 (self-glucosylation of the glycosyltransferase glycogenin-1); UDP-alpha-D-glucose + glycogenin-2 -> UDP + alpha-D-glucosylglycogenin-2 (self-glucosylation of the glycosyltransferase glycogenin-2)
Substrates and products: glycosylated HLPFIYNLSSNTMYTYSPAFK peptide products originating from glycogenin-2, mass spectrometric analysis, overview
Metals and ions: Mn2+ (required)
Function: malfunction (glycogenin-2 is unable to glucosylate inactive glycogenin-1, at least not an enzymatically inactivated Thr83Met glycogenin-1 mutant, recently identified in a patient with severe glycogen depletion); physiological function (glycogen synthesis is initiated by self-glucosylation of the glycosyltransferases glycogenin-1 and -2 that, in the presence of UDP-glucose, form both the first glucose-O-tyrosine linkage, and then stepwise add a series of alpha1,4-linked glucoses to a growing chain of variable length. The self-glucosylation endpoint is only 0-4 glucose units on Tyr228 of glycogenin-2. The glucosylation of glycogenin-2 is enhanced to 2-4 glucose units by the presence of enzymatically active glycogenin-1); physiological function (glycogen synthesis is initiated by self-glucosylation of the glycosyltransferases glycogenin-1 and -2 that, in the presence of UDP-glucose, form both the first glucose-O-tyrosine linkage, and then stepwise add a series of alpha1,4-linked glucoses to a growing chain of variable length. The self-glucosylation endpoint is the incorporation of 4-8 glucose units on Tyr195 of glycogenin-1)
Source tissue: adipose tissue (from breast tissue); cardiac muscle; liver; endogenous glycogenin-2 is glucosylated in all human tissues examined. Glycogenin-2 is most strongly expressed and detected in adipose tissue both with and without alpha-amylase treatment; in addition to its expression in the liver, glycogenin-1 is also clearly expressed in skeletal and heart muscle and weakly in adipose tissue but detectable only after alpha-amylase treatment; skeletal muscle
Variants: T83M (naturally occuring mutation of glycogenin-1, earlier detected in a patient with glycogen depletion in the skeletal muscle, the mutated glycogenin-1 is catalytically inactive and unable to become self-glucosylated or glycosylated by wild-type glycogenin-2, but it can be glucosylated by the catalytically active Y195F glycogenin-1 mutant)
pH optimum: 7.5 (assay at)
Temperature optimum: 30 °C (assay at)
Cloning: recombinant expression of His6-tagged wild-type and mutant enzymes glycogenin-1 in HEK-293 cells. Coexpression of wild-type glycogenin-2 together with different glycogenin-1 variants using a cell-free system, coexpression of functional glycogenin-1 and glycogenin-2 increases the glucosylation of glycogenin-2; recombinant expression of His6-tagged wild-type and mutant glycogenin-2 in HEK-293 cells. Coexpression of wild-type glycogenin-2 together with different glycogenin-1 variants using a cell-free system, coexpression of functional glycogenin-1 and glycogenin-2 increases the glucosylation of glycogenin-2
Purification: recombinant His6-tagged wild-type and mutant glycogenin-1 from HEK-293 cells by nickel affinity chromatography; recombinant His6-tagged wild-type and mutant glycogenin-2 from HEK-293 cells by nickel affinity chromatography

Irgens, H.U.; Fjeld, K.; Johansson, B.B.; Ringdal, M.; Immervoll, H.; Leh, S.; Sovik, O.; Johansson, S.; Molven, A.; Njolstad, P.R. Glycogenin-2 is dispensable for liver glycogen synthesis and glucagon-stimulated glucose release (2015), J. Clin. Endocrinol. Metab., 100, E767-E775.
Organisms: Homo sapiens
Function: malfunction (analysis of GYG2 deletion phenotype and effects on glucose metabolism and/or glycogen synthesis, GYG2 deletion mutant phenotype overview, liver histopathology and enzyme expression level, overview); physiological function (glycogenin-2 is dispensable for liver glycogen synthesis and glucagon-stimulated glucose release. Glycogenin-2 is not required for liver glycogen synthesis and glucagon-stimulated glucose release)
Source tissue: adipose tissue; heart; liver (glycogenin-2 is highly expressed in liver); pancreas
Cloning: gene GYG2, genotyping

Zeqiraj, E.; Tang, X.; Hunter, R.; Garcia-Rocha, M.; Judd, A.; Deak, M.; Von Wilamowitz-Moellendorff, A.; Kurinov, I.; Guinovart, J.; Tyers, M.; Sakamoto, K.; Sicheri, F. Structural basis for the recruitment of glycogen synthase by glycogenin (2014), Proc. Natl. Acad. Sci. USA, 111, E2831-E2840.
Organisms: Caenorhabditis elegans
Substrates and products: UDP-alpha-D-glucose + glycogenin self-glucosylation of the glycosyltransferase glycogenin; products: UDP + alpha-D-glucosylglycogenin
Function: evolution glycogenin is a member of the GT8 family of glycosyltransferases with a GT-A architecture; interaction and binding of wild-type full-length enzyme and truncated mutant CeGN34 to glycogen synthase, the CeGS-CeGN34 interaction is required for glycogen formation, overview
Variants: construction of a truncated enzyme version CeGN34. The CeGNDELTAC mutant is defective for interaction with glycogen synthase CeGS; Y194F site-directed mutagenesis, inactive mutant
Subunits: More glycogenin is a member of the GT8 family of glycosyltransferases with a GT-A architecture containing an N-terminal catalytic domain with a single Rossmann fold that operates as an obligate dimer. The core catalytic domain is followed by a C-terminal extension of variable length and undefined structure. Oligomerization of glycogenin and glycogen synthase from Caenorhabditis elegans enhances binding through an avidity effect Caenorhabditis elegans
Crystal structure: glycogen synthase-glycogenin enzyme complex, PDB ID 4QLB, GS-N interaction surface, overview

Hunter, R.W.; Zeqiraj, E.; Morrice, N.; Sicheri, F.; Sakamoto, K. Expression and purification of functional human glycogen synthase-1:glycogenin-1 complex in insect cells (2015), Protein Expr. Purif., 108, 23-29.
Organisms: Homo sapiens
Substrates and products: UDP-alpha-D-glucose + glycogenin-1 -> UDP + alpha-D-glucosylglycogenin-1 (self-glucosylation of the glycosyltransferase glycogenin-1)
Metals and ions: Mg2+ (required)
Function: the recombinant glycogen synthase-glycogenin-1 complex GYS1:GN1 is functional and exhibits both allosteric and phospho-dependent regulatio, activation of GYS1:GN1 complex by GYS1 dephosphorylationn; physiological function (glycogenin-1 is a constitutively active enzyme so does not represent a point of regulation)
Source tissue: skeletal muscle
Post-translational modification: glycoprotein (the degree of glycosylation of the enzyme is modest)
pH optimum: 7.4 (assay at)
Temperature optimum: 30 °C (assay at)
Cloning: gene GYG1, recombinant expression of functional GST-tagged human muscle glycogen synthase in complex with human glycogenin-1 in Spodoptera frugiperda Sf9 cells using a bicistronic pFastBac-Dual expression vector and baculovirus transfection
Purification: recombinant GST-tagged glycogen synthase in complex with glycogenin-1 from Sf9 insect cells by glutathione affinity chromatography and gel filtration

Hedberg-Oldfors, C.; Mensch, A.; Visuttijai, K.; Stoltenburg, G.; Stoevesandt, D.; Kraya, T.; Oldfors, A.; Zierz, S. Polyglucosan myopathy and functional characterization of a novel GYG1 mutation (2018), Acta Neurol. Scand., 137, 308-315 .
Organisms: Homo sapiens
Natural substrates and products: UDP-alpha-D-glucose + glycogenin -> UDP + alpha-D-glucosylglycogenin
Function: malfunction (etiology and pathogenesis of a late-onset myopathy associated with glycogenin-1 deficiency, overview. Two siblings heterozygous for two mutations in the glycogenin-1 gene, one 1-base deletion and one missense mutation, are analyzed. They show remarkably different clinical expression of the disease. There is no clear correlation between the genotype and the phenotypic expression even within the same family. Glycogenin-1 deficiency should be considered as a differential diagnosis in middle-aged and elderly individuals with slowly progressive myopathy, and it may present with highly variable distribution of weakness and wasting. Phenotypes, detailed overview)
Variants: D163T (a naturall yoccuring truncating 1-base deletion (c.484delG; p.Asp163Thrfs*5) causes reduced expression of glycogenin-1 protein, the phenotype includes altered morphology, muscle weakness and wasting, overview); G135R (determination of a naturally occuring missense mutation that causes reduced expression of glycogenin-1 protein and abolishes the enzyme's activity and function, phenotype includes altered morphology, muscle weakness and wasting, overview)
Cloning: gene GYG-1, genotyping

Oldfors, A. Is glycogenin essential for glycogen synthesis? (2017), Cell Metab., 26, 12-14 .
Organisms: Homo sapiens, Mus musculus
Natural substrates and products: UDP-alpha-D-glucose + glycogenin -> UDP + alpha-D-glucosylglycogenin [Homo sapiens, Mus musculus]
Substrates and products: the enzyme performs autoglucosylation [Homo sapiens, Mus musculus]
Function: evolution (unlike mice, humans and other primates have a second variant of glycogenin called glycogenin-2, which is mainly expressed in the liver) [Homo sapiens, Mus musculus]; malfunction (complete lack of glycogenin-1 is usually associated with late onset muscle weakness, indicating that lack of glycogenin-1 has no major impact on muscle energy metabolism. The muscle weakness that appears later in life is associated with muscle fiber degeneration, replacement of muscle tissue by fat and fibrous connective tissue explains the weakness. Several recessive pathogenic mutations have been identified in the glycogenin-1 gene, GYG1. Complete absence of glycogenin-1 protein secondary tobi-allelic truncating mutations in GYG1 causes a rare muscle disease that is characterized by accumulation of glycogen. This glycogen is, in addition to lack of a glycogenin-1 core, abnormal with regard to its ultrastructure. Many glycogen particles show uneven size and irregular shape, and some of the storage material has a fibrillar structure. A more severe heart disease associated with missense GYG1 mutations has been described in several individuals. Muscle glycogen depletion caused by truncating mutations in GYS1, which encodes the ubiquitously expressed glycogen synthase, does not result in a compensatory upregulation of the liver glycogen synthase isoform. In patients with total lack of glycogen due to muscle glycogen synthase deficiency, glycogenin-1 is present in similar quantities as in normal individuals) [Homo sapiens]; malfunction (glycogenin inactivation in mice results in an increased amount of glycogen and not glycogen depletion. Overproduction of glycogen secondary to glycogenin deficiency is associated with altered metabolism, affecting mainly oxidative muscle fibers and causing impaired endurance. Glycogenin KO mice show accumulation of glycogen instead of glycogen depletion, and no protein that functions as a substitute for glycogenin has been identified. The lack of glycogenin is associated with reduced endurance and a metabolic shift toward glycolytic metabolism in the otherwise fatigue-resistant oxidative muscle fibers. The results from the mouse glycogenin KO experiments support the concept that glycogenin is not mandatory for glycogen synthesis, although deficiency causes metabolic impairment with reduced endurance) [Mus musculus]; malfunction (muscle glycogen depletion caused by truncating mutations in GYS1, which encodes the ubiquitously expressed glycogen synthase, does not result in a compensatory upregulation of the liver glycogen synthase isoform) [Homo sapiens]; physiological function (glycogenin is a core protein in glycogen particles and functions as a glycosyl transferase with the ability to autoglucosylate) [Homo sapiens]; physiological function (glycogenin is a core protein in glycogen particles and functions as a glycosyl transferase with the ability to autoglucosylate. A primer protein is dispensable for glycogen synthesis. Glycogenin appears to have a role in the regulation of glycogen content) [Mus musculus]
Source tissue: heart [Homo sapiens, Mus musculus]; liver (isozyme glycogenin-2) [Homo sapiens]; glycogenin-1 is ubiquitously expressed and the only isoform in human skeletal muscle [Homo sapiens]; skeletal muscle [Mus musculus]; skeletal muscle (glycogenin-1 is ubiquitously expressed and the only isoform in human skeletal muscle) [Homo sapiens]
Post-translational modification: glycoprotein (the enzyme performs autoglucosylation) [Homo sapiens, Mus musculus]

Li, B.; Meng, J.; Li, L.; Liu, S.; Wang, T.; Zhang, G. Identification and functional characterization of the glycogen synthesis related gene glycogenin in Pacific oysters (Crassostrea gigas) (2017), J. Agric. Food Chem., 65, 7764-7773 .
Organisms: Crassostrea gigas
Natural substrates and products: UDP-alpha-D-glucose + glycogenin -> UDP + alpha-D-glucosylglycogenin
Function: evolution (the Pacific oyster has three isozymes of glycogenin: CgGN-alpha, CgGN-beta, and CgGN-gamma. Functional motif architecture analysis shows that CgGN is structurally similar to mammalian glycogenin-1. All three CgGN isoforms contain the key domain of glycosyltransferase and the C-terminal domain); physiological function (high glycogen levels in the Pacific oyster (Crassostrea gigas) contribute to its flavor, quality, and hardiness. Glycogenin (CgGN) is the priming glucosyltransferase that initiates glycogen biosynthesis. mRNA expression is closely related to glycogen content and CgGS expression)
Source tissue: adductor (CgGN mRNA expression pattern in adductor muscle during different months, overview. CgGN mRNA expression is closely related to glycogen content and CgGS expression); gonad (CgGN mRNA expression patterns in gonadal tissue during different months, overview); seasonal distribution of CgGN transcripts in adductor muscle and gonad, overview
Subunits: x * 60300, about, sequence calculation
pI: 5.05 (sequence calculation)
Cloning: gene CGI_10023521, DNA and amino acid sequence determination and analysis, the Pacific oyster encodes three isozymes of glycogenin: CgGN-alpha, CgGN-beta, and CgGN-gamma, genetic structure and sequence comparisons, phylogenetic tree. The isolated three CgGN isoforms contain alternative exon regions. PCR-based quantitative expression analysis. Recombinant expression of FLAG-tagged enzymes in HEK-293T cells, recombinant expression of EGFP-tagged enzyme from pEGFP-N1-CgGN in HeLa cells

Krag, T.O.; Ruiz-Ruiz, C.; Vissing, J. Glycogen synthesis in glycogenin 1-deficient patients a role for glycogenin 2 in muscle (2017), J. Clin. Endocrinol. Metab., 102, 2690-2700 .
Organisms: Homo sapiens
Natural substrates and products: UDP-alpha-D-glucose + glycogenin -> UDP + alpha-D-glucosylglycogenin
Function: malfunction (glycogen storage disease (GSD) type XV is a rare disease caused by mutations in the GYG1 gene that codes for the core molecule of muscle glycogen, glycogenin 1. Nonetheless, glycogen is present in muscles of glycogenin 1-deficient patients due to activity of glycogenin 2. Apart from occurrence of polyglucosan (PG) bodies in few fibers, glycogen appears normal in most cells, and the concentration is normal in patients with GSD type XV. Analysis of formation of glycogen and changes in glycogen metabolism in patients with GSD type XV, overview); physiological function (enzyme glycogenin 2 compensates for glycogenin 1 in human skeletal muscles of GYG1-deficient mutants. No expression of GYG2 occurs in wild-type skeletal muscle, but glycogenin 2 is detected in the patients, much stronger in the more affected patient 2 than in patient 1); physiological function (glycogenin 1 protein forms the core of glycogen in skeletal and cardiac muscle)
Source tissue: heart; liver; expression analysis of GYG2 in wild-type and GYG1-deficient mutant muscle tissue samples, no expression of GYG2 in wild-type skeletal muscle, but glycogenin 2 is detected in the patients, much stronger in the more affected patient 2 than in patient 1; skeletal muscle (determination of the level of glycogenin 1 in wild-type and mutant muscle tissue samples)
Variants: D163T (naturally occuring mutation c.487del (p.Asp163Thrfs*5) in GYG1 causing glycogen storage disease (GSD) type XV, phenotype, overview); D56H/D160T (naturally occuring mutations c.166G.C (p.Asp56His)/c.472Del (p.Asp160Thr fs*5) in GYG1 causing glycogen storage disease (GSD) type XV, phenotype, overview); expression analysis of GYG2 in wild-type and GYG1-deficient mutant muscle tissue samples, no expression of GYG2 in wild-type skeletal muscle, but glycogenin 2 is detected in the patients, much stronger in the more affected patient 2 than in patient 1; two patients with mutations in the GYG1 gene are investigated for histopathology, ultrastructure, and expression of proteins involved in glycogen synthesis and metabolism, phenotypes, overview
Cloning: gene GYG1, genotyping

Camiruaga, A.; Usabiaga, I.; Insausti, A.; Cocinero, E.; Leon, I.; Fernandez, J. Understanding the role of tyrosine in glycogenin (2017), Mol. Biosyst., 13, 1709-1712 .
Organisms: Homo sapiens
Natural substrates and products: UDP-alpha-D-glucose + glycogenin -> UDP + alpha-D-glucosylglycogenin
Function: muscle glycogenin contains a single tyrosine, Tyr194, in covalent linkage with the first sugar unit, glucose, beta-phenyl-D-glucopyranoside (beta-PhGlc), confirming that tyrosine is fundamental for glycogen formation. Analysis of the mechanism for the early stages of the biosynthesis of glycogen. This macromolecule structure (PDB ID 3U2U) is constructed via the covalent attachment of glucose units to glycogenin, which remains covalently bonded to Tyr194 in a mature glycogen molecule. Isolation of the Tyr194 side chain in covalent linkage with glucose, of beta-phenyl-D-glucopyranoside, and examined the influence that the substitution of the tyrosine with different interacting reactants has on the preferred interaction sites, preferred interaction site for both alpha- and beta-Glc at body temperature is the 4-OH group of beta-PhGl, overview. The phenolic substituent of tyrosine is ideal, as it provides a rigid structure, acting as a hook for glucose, and the aromatic ring provides a tantalizing interacting environment that most molecules find entropically more favourable. The ability of glycogenin to elongate its glucan chain may reflect structural constraints both in the amino acid and at the catalytic site
Localisation: cytoplasm
Source tissue: skeletal muscle

Enzyme: EC 2.4.1.186: glycogenin glucosyltransferase.
Bazan 2008, Protein: GYG1 (P13280)
Bazan 2008, Names used: glycogenin
Romero 2008, Names used: glycogenin
Douillard-Guilloux 2008, Names used: glycogenin; GYG
Nilsson 2012, Names used: glycogenin-1
Carrizo 2012, Protein: GYG1 (P13280)
Carrizo 2012, Names used: glycogenin-1
Chaikuad 2011, Protein: GYG1 (P46976)
Chaikuad 2011, Names used: glycogenin; hGYG1
Nilsson 2014, Protein: GYG2 (O15488), GYG1 (P46976)
Nilsson 2014, Names used: glycogenin-1; glycogenin-2
Irgens 2015, Protein: GYG2 (O15488) (gene GYG2)
Irgens 2015, Names used: glycogenin-2; GN2
Zeqiraj 2014, Names used: CeGN
Hunter 2015, Protein: GYG1 (P46976) (gene GYG1)
Hunter 2015, Names used: glycogenin-1; GN1
Hedberg-Oldfors 2018, Protein: GYG1 (P46976)
Hedberg-Oldfors 2018, Names used: glycogenin-1; GN-1 (UniProt); GN1 (UniProt); GYG1
Oldfors 2017, Protein: GYG2 (O15488), GYG1 (P46976) [Homo sapiens]; Gyg1 (Q9R062) [Mus musculus]
Oldfors 2017, Names used: glycogenin [Homo sapiens, Mus musculus]; glycogenin-1 [Homo sapiens, Mus musculus]; glycogenin-2 [Homo sapiens]; GYG1 [Homo sapiens, Mus musculus]; GYG2 [Homo sapiens]
Li 2017, Protein: K1R9A7
Li 2017, Names used: CgGN; CgGN-alpha; CgGN-beta; CgGN-gamma; glycogenin; glycogenin-1
Krag 2017, Protein: GYG2 (O15488)
Krag 2017, Names used: glycogenin 1; glycogenin 2; GYG1; GYG2
Camiruaga 2017, Protein: GYG1 (P46976)
Camiruaga 2017, Names used: glycogenin; glycogenin-1; GYG1